SLX1B-SULT1A4 (Homo sapiens): relations recorded in Comparative Toxicogenomics Database

SLX1B-SULT1A4 is affected by doxorubicin [PMID 29803840].